ligand
Organism: Homo sapiens
Source: CellChatDB complex, role

Members (661):
ADCYAP1, ADIPOQ, ADM, ADORA3, AGRN, AGT, AMH, ANGPT1, ANGPT2, ANGPTL1, ANGPTL2, ANGPTL3, ANGPTL4, ANGPTL7, ANXA1, APELA, APLN, APOA1, APOA2, APOB, APOE, APP, AREG, ARTN, AVP, BAG6, BDNF, BMP10, BMP15, BMP2, BMP4, BMP5, BMP6, BMP7, BMP8A, BMP8B, BTC, BTLA, C1QL1, C1QL2, C1QL3, C1QL4, C3, C4A, C5, CADM1, CADM3, CALCA, CALCB, CCK
CCL1, CCL11, CCL13, CCL14, CCL15, CCL16, CCL17, CCL18, CCL19, CCL2, CCL20, CCL21, CCL22, CCL23, CCL24, CCL25, CCL26, CCL27, CCL28, CCL3, CCL3L1, CCL4, CCL5, CCL7, CCL8, CD160, CD1D, CD200, CD209, CD274, CD276, CD34, CD40LG, CD46, CD48, CD55, CD6, CD69, CD70, CD80, CD86, CD8A, CD96, CD99, CDH1, CDH15, CDH2, CDH3, CDH4, CDH5
CEACAM1, CEACAM5, CEACAM6, CEACAM8, CGA, CHAD, CLCF1, CLDN1, CLDN11, CLDN2, CLDN3, CLEC1B, CLEC2A, CLEC2B, CLEC2D, CLEC2L, CNTF, CNTN1, CNTN2, COL1A1, COL1A2, COL2A1, COL3A1, COL4A1, COL4A2, COL4A3, COL4A4, COL4A5, COL4A6, COL6A1, COL6A2, COL6A3, COL6A5, COL6A6, COL9A1, COL9A2, COL9A3, COMP, CORT, CRH, CRTAM, CSF1, CSF2, CSF3, CSPG4, CTF1, CTSG, CX3CL1, CXCL1, CXCL10
CXCL11, CXCL12, CXCL13, CXCL16, CXCL2, CXCL3, CXCL5, CXCL6, CXCL8, CXCL9, DHH, DLK1, DLL1, DLL3, DLL4, DMP1, DSC1, DSC2, DSC3, DSPP, EDA, EDN1, EDN2, EDN3, EFNA1, EFNA2, EFNA3, EFNA4, EFNA5, EFNB1, EFNB2, EFNB3, EGF, ENHO, ENTPD1, EPGN, EPO, EREG, ESAM, F11R, F2, FASLG, FCER2, FGF1, FGF10, FGF16, FGF17, FGF18, FGF19, FGF2
FGF20, FGF21, FGF22, FGF23, FGF3, FGF4, FGF5, FGF6, FGF7, FGF8, FGF9, FLRT1, FLRT2, FLRT3, FLT3LG, FN1, FSHB, GAL, GALP, GAS6, GAST, GCG, GDF1, GDF10, GDF11, GDF15, GDF2, GDF3, GDF5, GDF6, GDF7, GDF9, GDNF, GH1, GHRH, GHRL, GIP, GJA1, GJA3, GJA5, GJC1, GNRH1, GP1BA, GRN, GRP, GUCA2A, GUCA2B, GZMA, HBEGF, HCRT
HGF, HLA-A, HLA-B, HLA-C, HLA-DMA, HLA-DMB, HLA-DOA, HLA-DOB, HLA-DPA1, HLA-DPB1, HLA-DQA1, HLA-DQA2, HLA-DQB1, HLA-DRA, HLA-DRB1, HLA-DRB3, HLA-DRB4, HLA-DRB5, HLA-E, HLA-F, HLA-G, HSPG2, IAPP, IBSP, ICAM1, ICAM2, ICAM5, ICOSLG, IFNA10, IFNA13, IFNA14, IFNA16, IFNA17, IFNA2, IFNA21, IFNA4, IFNA5, IFNA6, IFNA7, IFNA8, IFNB1, IFNE, IFNG, IFNK, IFNW1, IGF1, IGF2, IGFBP3, IGFL3, IHH
IL10, IL11, IL13, IL15, IL16, IL17A, IL17B, IL17C, IL17F, IL18, IL19, IL1A, IL1B, IL1F10, IL2, IL20, IL21, IL22, IL24, IL25, IL26, IL3, IL31, IL33, IL34, IL36A, IL36B, IL36G, IL37, IL4, IL5, IL6, IL7, IL9, INHBA, INHBB, INHBC, INHBE, INS, INSL3, INSL5, JAG1, JAG2, JAM2, JAM3, KISS1, KITLG, KLK1, KLK14, KLK2
KLK3, KLK4, KLK5, KLK6, KLK7, KLK8, KNG1, L1CAM, LAIR1, LAMA1, LAMA2, LAMA3, LAMA4, LAMA5, LAMB1, LAMB2, LAMB3, LAMC1, LAMC2, LAMC3, LCK, LEP, LGALS9, LHB, LIF, LPAR1, LPAR2, LPAR3, LRFN4, LRFN5, LRRC4, LRRC4B, LRRC4C, LTA, MADCAM1, MAG, MDK, MICA, MICB, MIF, MMP2, MPZ, MPZL1, MSTN, MT-RNR2, NAMPT, NCAM1, NCAM2, NECTIN1, NECTIN2
NECTIN3, NEGR1, NFASC, NGF, NMB, NMS, NMU, NODAL, NPB, NPFF, NPPA, NPPB, NPPC, NPS, NPVF, NPW, NPY, NRG1, NRG2, NRG3, NRG4, NRTN, NRXN1, NRXN2, NRXN3, NTF3, NTF4, NTN1, NTN4, NTS, OCLN, OSM, OSTN, OXT, PCDHA1, PCDHA10, PCDHA11, PCDHA12, PCDHA13, PCDHA2, PCDHA3, PCDHA4, PCDHA5, PCDHA6, PCDHA7, PCDHA8, PCDHA9, PCDHAC1, PCDHAC2, PCDHB1
PCDHB10, PCDHB11, PCDHB12, PCDHB13, PCDHB14, PCDHB15, PCDHB16, PCDHB2, PCDHB3, PCDHB4, PCDHB5, PCDHB6, PCDHB7, PCDHB8, PCDHB9, PCDHGA1, PCDHGA10, PCDHGA11, PCDHGA12, PCDHGA2, PCDHGA3, PCDHGA4, PCDHGA5, PCDHGA6, PCDHGA7, PCDHGA8, PCDHGA9, PCDHGB1, PCDHGB2, PCDHGB3, PCDHGB4, PCDHGB5, PCDHGB6, PCDHGB7, PCDHGC3, PCDHGC4, PCDHGC5, PDCD1LG2, PDGFA, PDGFB, PDGFC, PDGFD, PDYN, PECAM1, PENK, PF4, PF4V1, PGF, PLAU, PLG
PMCH, PNOC, POMC, POSTN, PPBP, PPIA, PPY, PRL, PRLH, PRNP, PROC, PROK1, PROK2, PROS1, PRSS1, PRSS2, PRSS3, PSAP, PSPN, PTH, PTH2, PTHLH, PTN, PTPRC, PTPRM, PTPRS, PVR, PYY, QRFP, RAET1E, RAET1G, RAET1L, RARRES2, RBP4, RELN, RETN, RLN1, RLN3, RTN4R, SAA1, SCGB3A2, SCT, SDC1, SDC2, SELE, SELL, SELPLG, SEMA3A, SEMA3B, SEMA3C
SEMA3D, SEMA3E, SEMA3F, SEMA3G, SEMA4A, SEMA4C, SEMA4D, SEMA4G, SEMA5A, SEMA5B, SEMA6A, SEMA6B, SEMA6D, SEMA7A, SFTPD, SHH, SIGLEC1, SIRPG, SLIT1, SLIT2, SLITRK1, SLITRK2, SLITRK3, SLITRK4, SLITRK5, SLITRK6, SLURP1, SLURP2, SPP1, SST, TAC1, TAC3, TAC4, TAFA4, TAX1BP3, TENM1, TENM2, TENM3, TENM4, TGFA, TGFB1, TGFB2, TGFB3, TGM2, THBS1, THBS2, THBS3, THBS4, THPO, THY1
TNC, TNF, TNFSF10, TNFSF11, TNFSF12, TNFSF13, TNFSF13B, TNFSF14, TNFSF15, TNFSF18, TNFSF4, TNFSF8, TNFSF9, TNN, TNR, TNXB, TRH, TSHB, TSLP, TUB, TULP1, TULP2, UCN, UCN2, UCN3, ULBP1, ULBP2, ULBP3, UNC5A, UTS2, UTS2B, VCAM1, VEGFA, VEGFB, VEGFC, VEGFD, VIP, VSIR, VTN, VWF, WNT1, WNT10A, WNT10B, WNT11, WNT16, WNT2, WNT2B, WNT3, WNT3A, WNT4
WNT5A, WNT5B, WNT6, WNT7A, WNT7B, WNT8A, WNT8B, WNT9A, WNT9B, XCL1, XCL2